Cleavage and polyadenylation factor (CPSF)

Organism: Homo sapiens

Subunits
Cleavage and polyadenylation specificity factor subunit 1 (CPSF1, UniProt Q10570). Component of the cleavage and polyadenylation specificity factor (CPSF) complex that plays a key role in pre-mRNA 3'-end formation, recognizing the AAUAAA signal sequence and interacting with poly(A) polymerase and other factors to bring about cleavage and poly(A) addition. This subunit is involved in the RNA recognition step of the polyadenylation reaction.
Cleavage and polyadenylation specificity factor subunit 2 (CPSF2, UniProt Q9P2I0). Component of the cleavage and polyadenylation specificity factor (CPSF) complex that play a key role in pre-mRNA 3'-end formation, recognizing the AAUAAA signal sequence and interacting with poly(A) polymerase and other factors to bring about cleavage and poly(A) addition. Involved in the histone 3' end pre-mRNA processing.
Cleavage and polyadenylation specificity factor subunit 3 (CPSF3, UniProt Q9UKF6), EC 3.1.27.-. Component of the cleavage and polyadenylation specificity factor (CPSF) complex that play a key role in pre-mRNA 3'-end formation, recognizing the AAUAAA signal sequence and interacting with poly(A) polymerase and other factors to bring about cleavage and poly(A) addition. Has endonuclease activity, and functions as mRNA 3'-end-processing endonuclease. Also involved in the histone 3'-end pre-mRNA processing. U7 snRNP-dependent protein that induces both the 3'-endoribonucleolytic cleavage of histone pre-mRNAs and acts as a 5' to 3' exonuclease for degrading the subsequent downstream cleavage product (DCP) of mature histone mRNAs. Cleavage occurs after the 5'-ACCCA-3' sequence in the histone pre-mRNA leaving a 3'hydroxyl group on the upstream fragment containing the stem loop (SL) and 5' phosphate on the downstream cleavage product (DCP) starting with CU nucleotides. The U7-dependent 5' to 3' exonuclease activity is processive and degrades the DCP RNA substrate even after complete removal of the U7-binding site. Binds to the downstream cleavage product (DCP) of histone pre-mRNAs and the cleaved DCP RNA substrate in a U7 snRNP dependent manner.
Cleavage and polyadenylation specificity factor subunit 4 (CPSF4, UniProt O95639). Component of the cleavage and polyadenylation specificity factor (CPSF) complex that play a key role in pre-mRNA 3'-end formation, recognizing the AAUAAA signal sequence and interacting with poly(A) polymerase and other factors to bring about cleavage and poly(A) addition. CPSF4 binds RNA polymers with a preference for poly(U).
Pre-mRNA 3'-end-processing factor FIP1 (FIP1L1, UniProt Q6UN15). Component of the cleavage and polyadenylation specificity factor (CPSF) complex that plays a key role in pre-mRNA 3'-end formation, recognizing the AAUAAA signal sequence and interacting with poly(A) polymerase and other factors to bring about cleavage and poly(A) addition. FIP1L1 contributes to poly(A) site recognition and stimulates poly(A) addition. Binds to U-rich RNA sequence elements surrounding the poly(A) site. May act to tether poly(A) polymerase to the CPSF complex.